Proposed mechanism of avicequinone B-induced anoikis in lung cancer cells
Avicequinone B sensitizes anoikis in human lung cancer cells. Arisara Prateep, et al. J Biomed Sci. 2018;25:32. PMC5890350, F7

Proposed mechanism of avicequinone B-induced anoikis in lung cancer cells. Avicequinone B mediated anoikis through the reduction of anti-apoptosis proteins caveloin-1, Mcl-1 and Bcl-2 as well as down-regulation of integrin/FAK/Src pro-survival pathway

Automatic matches of the figure's words to Homo sapiens gene names (unchecked): PTK2, MCL1, MAPK3, CAV1, MAPK1, BHLHE22
